Regulon: FnrN regulon
Organism: Rhodobacter sphaeroides 2.4.1
Source: RegPrecise 3
Regulator type: Transcription factor
Regulation mode: activator (repressor)
Size: 20 genes in 9 operons
Method: comparative genomics reconstruction; positions are relative to the first gene's start codon
Biological process: Oxidative stress response; Nitrogen fixation
Effector: Oxygen
Regulator family: CRP
Regulator locus tag: RSP_0698
Regulog: FnrN - Rhodobacterales

Regulated operons:
Operon hemA
  Site: GATTTGATCCTTATCAAGGC at -87 (score 5.2)
  hemA (RSP_2984): 5-aminolevulinate synthase (EC 2.3.1.37)
Operon uspA
  Sites: GCCTTGATCCATGTCAATGG at -111 (score 5.4); TACTTGATCCTCATCAAGGA at -79 (score 5.1)
  uspA (RSP_0697): Predicted universal stress protein UspA
Operon ccoN-ccoO-ccoQ-ccoP-ccoG-ccoH-ccoI-ccoS
  Sites: TCCTTGATGAGGATCAAGTA at -136 (score 5.1); CCATTGACATGGATCAAGGC at -104 (score 5.4)
  ccoN (RSP_0696): Cytochrome c oxidase subunit CcoN (EC 1.9.3.1)
  ccoO (RSP_0695): Cytochrome c oxidase subunit CcoO (EC 1.9.3.1)
  ccoQ (RSP_0694): Cytochrome c oxidase subunit CcoQ (EC 1.9.3.1)
  ccoP (RSP_0693): Cytochrome c oxidase subunit CcoP (EC 1.9.3.1)
  ccoG (RSP_0692): Type cbb3 cytochrome oxidase biogenesis protein CcoG, involved in Cu oxidation
  ccoH (RSP_0691): Type cbb3 cytochrome oxidase biogenesis protein CcoH
  ccoI (RSP_0690): Type cbb3 cytochrome oxidase biogenesis protein CcoI; Copper-translocating P-type ATPase (EC 3.6.3.4)
  ccoS (RSP_0689): Type cbb3 cytochrome oxidase biogenesis protein CcoS, involved in heme b insertion
Operon fnrN
  Site: GCTTTGATTCAGATCAAGCG at -31 (score 5.5)
  fnrN (RSP_0698): Nitrogen fixation and oxygen response transcriptional regulator FnrN, Crp family
Operon ccpR
  Site: GAATTGATCTAAGTCAAAGG at -81 (score 5.2)
  ccpR (RSP_2395): Cytochrome c551 peroxidase (EC 1.11.1.5)
Operon ompW
  Site: CCATTGACGCAGATCAAGGC at -69 (score 5.4)
  ompW (RSP_2507): Outer membrane protein W precursor
Operon hemN
  Site: CGCTTGATCTGAATCAAAGC at -51 (score 5.5)
  hemN (RSP_0699): Coproporphyrinogen III oxidase, oxygen-independent (EC 1.3.99.22)
Operon ctaD
  Site: TTATTGATCCAGATCAAAGT at -127 (score 5.6)
  ctaD (RSP_1877): Cytochrome c oxidase polypeptide I (EC 1.9.3.1)
Operon ctaC-ctaB-ctaX-ctaG-ctaE
  Site: TCCTTGATTCAGATCAAATG at -161 (score 5.5)
  ctaC (RSP_1826): Cytochrome c oxidase polypeptide II (EC 1.9.3.1)
  ctaB (RSP_1827): Heme O synthase, protoheme IX farnesyltransferase (EC 2.5.1.-) COX10-CtaB
  ctaX (RSP_6021): Hypothetical protein in cta gene cluster
  ctaG (RSP_1828): Cytochrome oxidase biogenesis protein Cox11-CtaG, copper delivery to Cox1
  ctaE (RSP_1829): Cytochrome c oxidase polypeptide III (EC 1.9.3.1)
